Pathway figure: NMDARs, Coincidence Detectors of Astrocytic and Neuronal Activities
Paper: NMDARs, Coincidence Detectors of Astrocytic and Neuronal Activities. Mark W. Sherwood, et al. Int J Mol Sci. 2021 Jul;22(14):7258. PMC8307462, F1
Candidate Homo sapiens genes, from OCR of the figure and alias matching: PHGDH, PSAT1, PSPH

Caption: Scheme of l-serine, d-serine, and glycine synthesis in the central nervous system. In astrocytes, l-serine is synthesized from glucose by the phosphorylated pathway (orange) branching from glycolysis (black). 3-phosphoglycerate, an intermediate of glycolysis, is converted to 3-phosphohydroxypyruvate by 3-phosphoglycerate dehydrogenase (PHGDH). Subsequently, 3-phosphohydroxypyruvate is metabolized into 3-phosphoserine by phosphohydroxypyruvate aminotransferase (PSAT1). Finally, 3-phosphoserine is hydrolyzed to l-serine by phosphoserine phosphatase (PSPH). l-Serine is converted into glycine by serine/glycine hydroxymethyltransferase (sgHMT) and d-serine by serine racemase (SR). In neurons, conditions may favor the conversion of d-serine into l-serine and pyruvate. In addition, l-Serine may be an important source of sphingolipids and phospholipids. Abbreviations: TCA, tricarboxylic acid cycle; PHGDH, 3-phosphoglycerate dehydrogenase; PSAT1, phosphohydroxypyruvate aminotransferase; PSPH, phosphoserine phosphatase; sgHMT, serine/glycine hydroxymethyltransferase; SR, serine racemase; NMDAR, N-methyl-d-aspartate receptors; AMPAR, ⍺-amino-3-hydroxy-5-methyl-4-isoaxzolepropionic acid receptor.
